Organism: Homo sapiens

Complexes listed under this subunit:
- [this subunit] x2 [PDB; PDB:3kvo]

Subunit: HSDL2